EC 2.4.1.290: N,N'-diacetylbacillosaminyl-diphospho-undecaprenol alpha-1,3-N-acetylgalactosaminyltransferase (BRENDA)
Reaction: UDP-N-acetyl-alpha-D-galactosamine + N,N'-diacetyl-alpha-D-bacillosaminyl-diphospho-tritrans,heptacis-undecaprenol = UDP + N-acetyl-D-galactosaminyl-alpha-(1->3)-N,N'-diacetyl-alpha-D-bacillosaminyl-diphospho-tritrans,heptacis-undecaprenol
Class: Transferases > Glycosyltransferases > Hexosyltransferases
Synonyms: Cj1125c, PglA
MetaCyc pathways: protein N-glycosylation (bacterial)

Protein:
- gene Cj1125c or pglA; Campylobacter jejuni, Campylobacter jejuni NCTC 11168 [Olivier 2006]
- gene pglA; Campylobacter jejuni, Campylobacter jejuni NCTC 11168 [Morrison 2010, Glover 2005]
- gene pglA located in the pgl gene cluster; Campylobacter jejuni [Weerapana 2005]

Natural substrates and products:
- starting from UDP-GalNAc, UDP-Glc, Und-P and chemically synthesized UDP-Bac-2,4-NAc, the reactions of recombinant PglC, PglA, PglH, PglJ and PglI are coupled in a single reaction vessel to synthesize the bacterial glycan heptasaccharide, overview. Presence of GST-PglF, PglE and PglD in the same reaction vessel does not inhibit the downstream reactions. In N-linked glycoproteins the heptasaccharide is covalently attached at the N,N'-diacetylbacillosamine through a beta-linkage to the amide nitrogen of an asparagine side chain in the canonical sequence Asn-Xaa-Ser/Thr motif, where Xaa can be any amino acid except proline; Campylobacter jejuni, Campylobacter jejuni NCTC 11168 [Olivier 2006]
- UDP-N-acetyl-alpha-D-galactosamine + N,N'-diacetyl-alpha-D-bacillosaminyl-diphospho-tritrans,heptacis-undecaprenol -> UDP + N-acetyl-D-galactosaminyl-alpha-(1->3)-N,N'-diacetyl-alpha-D-bacillosaminyl-diphospho-tritrans,heptacis-undecaprenol; Campylobacter jejuni, Campylobacter jejuni NCTC 11168 [Morrison 2010, Weerapana 2005, Glover 2005]
- UDP-N-acetyl-alpha-D-galactosamine + N,N'-diacetyl-alpha-D-bacillosaminyl-diphospho-tritrans,heptacis-undecaprenol -> UDP + N-acetyl-D-galactosaminyl-alpha-(1->3)-N,N'-diacetyl-alpha-D-bacillosaminyl-diphospho-tritrans,heptacis-undecaprenol (one N-acetylgalactosamine is linked to the polyisoprenepyrophosphate-bound N,N'-diacetylbacillosamine by Cj1125c (PglA) to form GalNAc-alpha1,3-Bac2,4diNAc-alpha1-PP-Und); Campylobacter jejuni [Olivier 2006]

Substrates and products:
- development and optimization of an assay method to monitor the transfer of GalNAc from the hydrophilic UDP-linked carrier to the lipophilic UndPP-diNAcBac, i.e. 2,4-diacetamido-2,4,6-trideoxyglucose; Campylobacter jejuni [Morrison 2010]
- UDP-N-acetyl-alpha-D-galactosamine + N,N'-diacetyl-alpha-D-bacillosaminyl-diphospho-tritrans,heptacis-undecaprenol -> UDP + N-acetyl-D-galactosaminyl-alpha-(1->3)-N,N'-diacetyl-alpha-D-bacillosaminyl-diphospho-tritrans,heptacis-undecaprenol; Campylobacter jejuni [Olivier 2006]

Inhibitors (-):
- screening for inhibitors of the first four steps in the N-linked glycosylation system pathway, overview; Campylobacter jejuni [Morrison 2010]

Function:
- metabolism (PglF, PglE, PglD, PglC and PglA are the enzymes involved in the biosynthesis of an undecaprenyl diphosphate-linked disaccharide); Campylobacter jejuni [Morrison 2010]
- metabolism (a general N-linked glycosylation pathway, encoded by the pgl gene cluster, culminates in the transfer of a heptasaccharide: GalNAc-alpha1,4-GalNAc-alpha1,4-(Glcalpha1,3)-GalNAc-alpha1,4-GalNAc-alpha1,4-GalNAc-alpha1,3-Bac, where Bac is bacillosamine, i.e. 2,4-diacetamido-2,4,6-trideoxyglucose, from a membrane-anchored undecaprenylpyrophosphate (Und-PP)-linked donor to the asparagine side chain of proteins at the Asn-X-Ser/Thr motif. For biosynthesis of Und-PP-linked heptasaccharide, PglA and PglJ add the first two GalNAc residues on to the isoprenoid-linked Bac carrier, respectively. Elongation of the trisaccharide with PglH results in a hexasaccharide revealing the polymerase activity of PglH. The final branching glucose is then added by PglI, which prefers native lipids for optimal activity. Pathway overview); Campylobacter jejuni [Glover 2005]
- metabolism (the enzyme is involved in the biosynthesis of the sugar 2,4-diacetamido-2,4,6-trideoxy-alpha-D-glucopyranose, termed N,N'-diacetylbacillosamine or Bac2,4diNAc, the first carbohydrate in the glycoprotein N-linked heptasaccharide, in vitro biosynthesis of the complete heptasaccharide lipid-linked donor by coupling the action of eight enzymes, PglF, PglE, PglD, PglC, PglA, PglJ, PglH, and PglI, in the Pgl pathway); Campylobacter jejuni [Olivier 2006]
- metabolism (the enzyme is part of the enzyme system catalyzing the synthesis of the Und-PP-linked heptasaccharide GalNAc-alpha1,4- GalNAc-alpha1,4-(Glcbeta1,3)-GalNAc-alpha1,4-Gal-NAc-alpha1,4-GalNAc-R1,3-Bac-R1,PP-Und, where Bac is the unusual sugar bacillosamine (2,4-diacetamido-2,4,6-trideoxyglucose) that is only found in specific bacterial systems); Campylobacter jejuni [Weerapana 2005]
- physiological function (the enzyme is involved in a general N-linked glycosylation system that plays a role in pathogenicity); Campylobacter jejuni [Morrison 2010]

Subunits:
- x * 43000, recombinant His-tagged PglA, SDS-PAGE; Campylobacter jejuni [Glover 2005]

Molecular weight:
- 43000 Da (x * 43000, recombinant His-tagged PglA, SDS-PAGE); Campylobacter jejuni [Glover 2005]

pH optimum:
- 8 (assay at); Campylobacter jejuni [Glover 2005]

Cloning:
- gene pglA, cloning and overexpression of glycosyltransferase PglA as His-tagged enzyme in Escherichia coli; Campylobacter jejuni [Glover 2005]
- gene pglA, expression of His-tagged enzyme in Escherichia coli strain BL21 (DE3) pLysS; Campylobacter jejuni [Olivier 2006]

Purification:
- recombinant His-tagged PglA from Escherichia coli; Campylobacter jejuni [Glover 2005]
- recombinant His-tagged PglA from Escherichia coli strain BL21 (DE3) pLysS by nickel affinity chromatography; Campylobacter jejuni [Olivier 2006]

Names used:
- Cj1125c; Campylobacter jejuni [Olivier 2006]
- PglA; Campylobacter jejuni [Olivier 2006, Morrison 2010, Glover 2005]

References:
[Olivier 2006] Olivier, N.B.; Chen, M.M.; Behr, J.R.; Imperiali, B. In vitro biosynthesis of UDP-N,N'-diacetylbacillosamine by enzymes of the Campylobacter jejuni general protein glycosylation system (2006), Biochemistry, 45, 13659-13669.
[Morrison 2010] Morrison, J.P.; Troutman, J.M.; Imperiali, B. Development of a multicomponent kinetic assay of the early enzymes in the Campylobacter jejuni N-linked glycosylation pathway (2010), Bioorg. Med. Chem., 18, 8167-8171.
[Weerapana 2005] Weerapana, E.; Glover, K.J.; Chen, M.M.; Imperiali, B. Investigating bacterial N-linked glycosylation: synthesis and glycosyl acceptor activity of the undecaprenyl pyrophosphate-linked bacillosamine (2005), J. Am. Chem. Soc., 127, 13766-13767.
[Glover 2005] Glover, K.J.; Weerapana, E.; Imperiali, B. In vitro assembly of the undecaprenylpyrophosphate-linked heptasaccharide for prokaryotic N-linked glycosylation (2005), Proc. Natl. Acad. Sci. USA, 102, 14255-14259.